N-Acetyl-D-glucosamine1-phosphate (cpd02611) in ModelSEED biochemistry

formula C8H14NO9P, charge -2, mass 300.0; SMILES CC(=O)N[C@@H]1C(OP(=O)([O-])[O-])O[C@H](CO)[C@@H](O)[C@@H]1O; InChIKey FZLJPEPAYPUMMR-ZTVVOAFPSA-L

Synonyms: N-acetyl-D-mannosamine 1-phosphate; N-acetyl-D-mannosamine-1-P; N-Acetyl-D-glucosamine 1-phosphate; N-acetyl-D-mannosamine-1-phosphate; N-acetyl-mannosamine-1-P; N-acetyl-mannosamine-1-phosphate

KEGG C04256; MetaCyc N-ACETYLD-D-MANNOSAMINE-1P; BiGG acgam1p

Formed in:
- N-Acetyl-D-glucosamine 6-phosphate <=> N-Acetyl-D-glucosamine1-phosphate (rxn01505, EC 5.4.2.3)
- Acetyl-CoA + D-Glucosamine1-phosphate <=> CoA + H+ + N-Acetyl-D-glucosamine1-phosphate (rxn03638, EC 2.3.1.157)
- N-Acetyl-D-glucosamine1-phosphate [inside] <=> N-Acetyl-D-glucosamine1-phosphate [outside] (rxn08039)
- H2O + UDP-N-acetylglucosamine => 2 H+ + UMP + N-Acetyl-D-glucosamine1-phosphate (rxn09341, EC 3.6.1.45)
- ATP + N-Acetyl-D-glucosamine <=> ADP + H+ + N-Acetyl-D-glucosamine1-phosphate (rxn13990, EC 2.7.1.162)
- D-Glucosamine phosphate => N-Acetyl-D-glucosamine1-phosphate (rxn30178)
Consumed in:
- UTP + H+ + N-Acetyl-D-glucosamine1-phosphate <=> PPi + UDP-N-acetylglucosamine (rxn00293, EC 2.7.7.23)
- H2O + N-Acetyl-D-glucosamine1-phosphate => Phosphate + N-Acetyl-D-glucosamine (rxn08038, EC 3.1.3.10)
- UTP + H+ + N-Acetyl-D-glucosamine1-phosphate <=> PPi + UDP-N-acetyl-D-galactosamine (rxn09486)
- UTP + H+ + N-Acetyl-D-glucosamine1-phosphate <=> PPi + UDP-N-acetyl-D-mannosamine (rxn35670, EC 2.7.7.64)